Naltrexone
Canis lupus familiaris, Comparative Toxicogenomics Database, MeSH D009271

Effects on cell and tissue processes:
- Naltrexone inhibits the reaction [paracymethadol results in decreased regulation of blood pressure], in Blood Vessels (PMID 6166807)
- Naltrexone inhibits the reaction [paracymethadol results in decreased regulation of heart rate], in Heart (PMID 6166807)
